Organism: Homo sapiens

Steps in order:

1. SCARF1 (SREC-I) binds ligands
SCARF1 (SREC-I) binds low density lipoprotein (LDL), oxidized LDL, acetylated LDL (Adachi et al. 1997), carbamylated LDL (Apostolov et al. 2009), beta glucan (Means et al. 2009), and calreticulin (Berwin et al. 2004). SREC-I binds Hsp90 and Hsp90-chaperoned peptides (Murshid et al. 2010) as well as Heat shock protein 110 (hsp110) and glucose-regulated protein (grp170) (inferred from mouse, Facciponte, Wang et al. 2007). SREC-I interacts with PorB of Neisseria gonorrhoeae and mediates host cell entry (Rechner et al. 2007).
Inputs: SCARF1 [plasma membrane] + Ligands of SCARF1 [extracellular region]
Outputs: SCARF1:Ligand [plasma membrane]
Where:
  Ligands of SCARF1 = any of acetylated LDL, oxidized LDL, zymosan, CALR, HSP90AA1(2-732), HSPH1, HYOU1, porB
  acetylated LDL = complex of 1500 CHEST, 690 PL, AcK-APOB, 170 TAGs, 670 CHOL
  CHEST = cholesteryl ester
  PL = phospholipid
  AcK-APOB: with N6-acetyl-L-lysine
  TAGs = triglyceride
  CHOL = cholesterol
  oxidized LDL = complex of 1500 CHEST, hydroxy fatty acid, lysoPC, oxidized apoB-100, 7-ketocholesterol, 690 PL, 170 TAGs, hydroperoxy fatty acid, 670 CHOL
  lysoPC = lysophosphatidylcholine
  oxidized apoB-100: with L-tyrosine residue at 2665, L-tyrosine residue at 2845, L-tyrosine residue at 4019, L-tyrosine residue at 4531, L-tyrosine residue at 680, L-tyrosine residue at 883, N'-formyl-L-kynurenine at 583, Oxohistidine (from histidine) at 2507, Oxohistidine (from histidine) at 4529, Oxohistidine (from histidine) at 596, dihydroxyphenylalanine (Phe) at 1020, dihydroxyphenylalanine (Phe) at 144, dihydroxyphenylalanine (Phe) at 276, dihydroxyphenylalanine (Phe) at 3295, dihydroxyphenylalanine (Phe) at 3923, dihydroxyphenylalanine (Phe) at 3926, 2 x dihydroxyphenylalanine (Phe) at 4380, dihydroxyphenylalanine (Phe) at 4451, dihydroxyphenylalanine (Phe) at 56, glutamyl semialdehyde (Pro) at 1007, glutamyl semialdehyde (Pro) at 145, glutamyl semialdehyde (Pro) at 2620, glutamyl semialdehyde (Pro) at 2659, glutamyl semialdehyde (Pro) at 3262, glutamyl semialdehyde (Pro) at 3293, glutamyl semialdehyde (Pro) at 3310, glutamyl semialdehyde (Pro) at 3593, glutamyl semialdehyde (Pro) at 65, glutamyl semialdehyde (Pro) at 663, modified L-lysine residue at 2195, modified L-lysine residue at 2208
  zymosan = (1->3)-beta-D-glucan
  SCARF1:Ligand = complex of SCARF1, Ligands of SCARF1
References, PMID: 17615582, 19237602, 20686127, 9395444, 18078691, 19696406, 15371419
Next: step 2

2. SCARF1:ligand is endocytosed
The SCARF1:ligand complex is endocytosed (Adachi et al. 1997, Berwin et al. 2004) and cross-presented on MHC class II (Murshid et al. 2010). SREC-I mediates host cell entry of Neisseria gonorrhoeae (Rechner et al. 2007)
Inputs: SCARF1:Ligand [plasma membrane]
Outputs: SCARF1:Ligand [endocytic vesicle membrane]
References, PMID: 20686127, 9395444, 18078691, 15371419

Participating genes (6): APOB, CALR, HSP90AA1, HSPH1, HYOU1, SCARF1
Neisseria gonorrhoeae genes: porB

These steps make up the pathway: Scavenging by Class F Receptors
Reactome R-HSA-3000484; GO: receptor-mediated endocytosis (GO:0006898)

Parent pathway: Binding and Uptake of Ligands by Scavenger Receptors

SCARF1 (SREC-I) and SCARF2 (SREC-II) are transmembrane proteins that contain multiple extracellular EGF-like domains (Ishii et al. 2002, reviewed in Areschoug and Gordon 2009). SCARF2 may be involved in cell adhesion rather than ligand binding.
References, PMID: 12154095, 19388903